HDAC6: innate immunity interactions
Curated in InnateDB. Organism: Homo sapiens.

GRK5 physically associates with HDAC6 (physical association). pull down, epithelial cell, breast adenocarcinoma cell line, PMID 22952844